Caption: Model for ERK1/2 phosphorylation of ICs regulating cytoplasmic dynein binding to endosomes in response to neurotrophin. The Trk kinase is a transmembrane neurotrophin (NT) receptor resides in the plasma membrane (PM). Neurotrophin binding induces Trk autophosphorylation on the cytoplasmic tail and internalization as a signaling endosome (SE), with neurotrophin remaining bound to the Trk. Downstream of Trk, Ras is activated by GTP binding, and it activates Raf, which activates MEK, which phosphorylates and activates the ERK1/2 MAP kinase. ERK1/2 phosphorylates the cytoplasmic dynein IC-1 and IC-2. This enhances dynein binding to the signaling endosome through a factor (green box) in addition to dynactin.
Paper: Trk Activation of the ERK1/2 Kinase Pathway Stimulates Intermediate Chain Phosphorylation and Recruits Cytoplasmic Dynein to Signaling Endosomes for Retrograde Axonal Transport. David J. Mitchell, et al. J Neurosci. 2012 Oct 31;32(44):15495-15510. PMC3500848, F10
Pathway figure: ERK1/2 phosphorylation of ICs regulating cytoplasmic dynein binding to endosomes in response to neurotrophin
